# 3alpha,7alpha,12alpha-trihydroxy-5beta-cholestanate:CoA ligase (AMP-forming)
KEGG reaction R04580

Equation
ATP + 3alpha,7alpha,12alpha-Trihydroxy-5beta-cholestanoate + CoA <=> AMP + Diphosphate + 3alpha,7alpha,12alpha-Trihydroxy-5beta-cholestanoyl-CoA

Compounds
  ATP (C00002, C10H16N5O13P3)
  CoA (C00010, C21H36N7O16P3S)
  Diphosphate (C00013, H4P2O7)
  AMP (C00020, C10H14N5O7P)
  3alpha,7alpha,12alpha-Trihydroxy-5beta-cholestanoate (C04722, C27H46O5)
  3alpha,7alpha,12alpha-Trihydroxy-5beta-cholestanoyl-CoA (C04760, C48H80N7O20P3S)

Substrate-product pairs
  CoA / 3alpha,7alpha,12alpha-Trihydroxy-5beta-cholestanoyl-CoA (RC00004)
  3alpha,7alpha,12alpha-Trihydroxy-5beta-cholestanoate / 3alpha,7alpha,12alpha-Trihydroxy-5beta-cholestanoyl-CoA (RC00137)

Enzymes
  cholate---CoA ligase (EC 6.2.1.7)

Orthologs
  solute carrier family 27 (fatty acid transporter), member 5 (SLC27A5, FATP5, K08748): human SLC27A5

Cross-references
  RHEA: 22979
